A biochemical reaction

Equation
Thymine dimer <=> Two thymine residues (in DNA)

Compounds
  Thymine dimer (C17509, C20H28N4O15P2(C5H8O5PR)n(C5H8O5PR)n)
  Two thymine residues (in DNA) (C17510)

Substrate-product pairs
  Thymine dimer / Two thymine residues (in DNA) (RC02326)

The reaction described above: deoxyribocyclobutadithymine thymine-lyase
KEGG reaction R08765

Enzymes
  deoxyribodipyrimidine photo-lyase (EC 4.1.99.3)

Comment
  requiring visible light for lyase-reaction (ec 4.1.99.3)
  requiring UV-radiation for dimerization (non-enzymatic)

Cross-references
  RHEA: 10675
